Pathway: CTP biosynthesis via de novo pathway
Organism: Myxococcus xanthus (strain DK1622)

Class: Pyrimidine metabolism

Sub-pathway: UDP from UMP (UMPK route)
Step 1 of 1: Uridylate kinase, gene pyrH (MXAN_5342), UniProt Q1D1I1, EC 2.7.4.22
  UMP + ATP = UDP + ADP [RHEA:24400]
  Regulation: Inhibited by UTP.
  Location: Cytoplasm
  Evidence for the pathway: by sequence model

Sub-pathway: CTP from UDP
Step 2 of 2: CTP synthase, gene pyrG (MXAN_1096), UniProt Q1DDB7, EC 6.3.4.2
  UTP + L-glutamine + ATP + H2O = CTP + L-glutamate + ADP + phosphate + 2 H(+) [RHEA:26426]
  L-glutamine + H2O = L-glutamate + NH4(+) [RHEA:15889]
  UTP + NH4(+) + ATP = CTP + ADP + phosphate + 2 H(+) [RHEA:16597]
  Regulation: Allosterically activated by GTP, when glutamine is the substrate; GTP has no effect on the reaction when ammonia is the substrate. The allosteric effector GTP functions by stabilizing the protein conformation that binds the tetrahedral intermediate(s) formed during glutamine hydrolysis. Inhibited by the product CTP, via allosteric rather than competitive inhibition.
  Function: Catalyzes the ATP-dependent amination of UTP to CTP with either L-glutamine or ammonia as the source of nitrogen. Regulates intracellular CTP levels through interactions with the four ribonucleotide triphosphates.
  Evidence for the pathway: by sequence model
